Relations of Homo sapiens KCNJ2-AS1 in Comparative Toxicogenomics Database, through Pathway Commons

KCNJ2-AS1 is affected by doxorubicin [PMID 25529476, 30031762]; propofol [PMID 35238236]; sunitinib [PMID 31533062].